Regulon: HspR regulon
Organism: Mycobacterium vanbaalenii PYR-1
Source: RegPrecise 3
Regulator type: Transcription factor
Regulation mode: repressor
Size: 7 genes in 4 operons
Method: comparative genomics reconstruction; positions are relative to the first gene's start codon
Biological process: Heat shock response
Effector: Heat shock
Regulator family: MerR
Regulator locus tag: Mvan_0637
Regulog: HspR - Mycobacteriaceae

Regulated operons:
Operon hsp
  Site: ATGAGCGCCGTCGACTCAA at -72 (score 5)
  hsp (Mvan_0296): Heat shock protein Hsp20
Operon dnaK-grpE-dnaJ-hspR
  Sites: TTGAGTGATACAGACTCAA at -108 (score 5); TTGAGTCCGGTGCACTCAG at -53 (score 5.3)
  dnaK (Mvan_0634): Chaperone protein DnaK
  grpE (Mvan_0635): Heat shock protein GrpE
  dnaJ (Mvan_0636): Chaperone protein DnaJ
  hspR (Mvan_0637): Heat shock response transcriptional regulator HspR, MerR family
Operon lon
  Site: TTGAGCGCATCAGGTTCAA at -32 (score 5)
  lon (Mvan_3064): ATP-dependent Lon protease
Operon clpB
  Site: TTGAGCGGAACACACTCAA at -96 (score 5.7)
  clpB (Mvan_0659): ATP-dependent chaperone ClpB
